MNXR121874: reaction in the MetaNetX namespace

Reaction: hydrogen sulfide + glutathione amide + Acceptor = glutathione amide perthiol + a reduced two electron carrier
Not balanced or not checked.
EC numbers: 1.8.99; 1.8.99.-

The same reaction in each source database:
- MetaCyc RXN-6703: glutathione amide + hydrogen sulfide + an oxidized electron carrier => a reduced two electron carrier + glutathione amide perthiol
- ModelSEED rxn45545: H2S + Glutathione amide + Acceptor = GASSH + Donor-H2
